Type: synthetic organic

Targets:
1. BB1 receptor [Nmbr] (antagonist; pIC50 7.3-7.4; rat; PMID 10454496)
2. BB1 receptor [NMBR] (antagonist, selective; pIC50 9.3-9.6; human; PMID 19463875)
3. BB2 receptor [GRPR] (antagonist; pIC50 5.8-5.9; human; PMID 19463875)
4. BB2 receptor [GRPR] (antagonist; pKi 7.5-7.8; human; PMID 10454496)

Ligand: PD 168368